intimin
KEGG ortholog K12790
Symbol: eae

Pathways
  Pathogenic Escherichia coli infection (map05130)

Networks
  Pathogenic Escherichia coli (nt06180)
  Escherichia Eae/Tir to Actin signaling pathway (N01092)
  Escherichia Eae/Tir/TccP to Actin signaling pathway (N01094)

References
  Dean P et al. EPEC's weapons of mass subversion. Curr Opin Microbiol 8:28-34 (2005) doi:10.1016/j.mib.2004.12.010
  Girard F et al. Interaction of enteropathogenic and Shiga toxin-producing Escherichia coli and porcine intestinal mucosa: role of intimin and Tir in adherence. Infect Immun 73:6005-16 (2005) doi:10.1128/IAI.73.9.6005-6016.2005
